mannuronate-specific alginate lyase (EC 4.2.2.3): catalytic mechanism

The enzyme alginate lyase from the bacteria Sphingomonas sp. is able to degrade the polymer alginate by eliminative cleavage. Alginate is made up of beta-d-mannuronate and beta-d-glucoronate linked together by a beta-1-4 glycosidic linkage, and alginate lyase is able to cleave this linkage to release two oligosaccharides. The enzyme may have potential therapeutic applications because one of the symptoms of cystic fibrosis is a thick layer of alginate that builds up inside the lungs making breathing difficult. The bacterial species produces three types of Alginate lyase, which are non-homologous but display similar organisation in the active site, suggesting that convergent evolution may account for their similar functions. Here, the structure and mechanism of Alginate lyase III is described.
Reference protein: Q9KWU1
Reaction: α-D,α-D-digalacturonic acid (CHEBI:22369) => 4-Deoxy-alpha-L-erythro-hex-4-enopyranuronoside (CHEBI:1822) + D-mannopyranuronic acid (CHEBI:79047)

Catalytic residues:
- His240 (His192 in PDB 1qaz chain A, CATH 1.50.10.100): electrostatic stabiliser
- Tyr116 (Tyr68 in PDB 1qaz chain A, CATH 1.50.10.100): electrostatic stabiliser
- Asn239 (Asn191 in PDB 1qaz chain A, CATH 1.50.10.100): electrostatic stabiliser
- Arg287 (Arg239 in PDB 1qaz chain A, CATH 1.50.10.100): electrostatic stabiliser
- Tyr294 (Tyr246 in PDB 1qaz chain A, CATH 1.50.10.100): proton acceptor, proton donor, proton relay

Mechanism proposal 1 (rating 3 of 3): The alginate substrate is cleaved by elimination. To this end, Tyr 294 acts as a base for deprotonation of the mannuronate moiety at C5 resulting in a carbanion whose negative charge can be delocalised through the carboxylate group and is stabilised by Arg 287 and Asn 239. Arg 287 also acts to lower the pKa of Tyr 294 so that more molecules are in the ionised state at physiological pH. In addition Tyr 294 is stabilised by hydrogen bonding to Tyr 116 in the closed lid loop (which can only occur when the protein is in the closed lid form) which lowers the pKa of Tyr 294 which accelerates proton transfer. The bridging oxygen is then protonated by Tyr 294 to allow the cleavage of the glycosidic bond, resulting in the formation of a C4-C5 double bond. This releases the two oligosaccharide products.
Step 1. The negative charge on the C5 carboxylate group is first neutralized by Arg287 and Asn239 so that the C5 proton can be more easily removed. Tyr294 extracts a proton from C5 of mannuronic acid, forming a carboxylate dianion intermediate. Tyr294 donates a proton to the oxygen of the glycosidic bond, forming a double bond between C4 and C5
Chemical components: overall product formed, unimolecular elimination by the conjugate base, intermediate collapse, overall reactant used, intermediate formation, proton transfer
References: Crystal structure of alginate lyase A1-III complexed with trisaccharide product at 2.0 Å resolution (PMID:11243798); Diversity of Three-Dimensional Structures and Catalytic Mechanisms of Alginate Lyases. (PMID:29150496); Induced-fit motion of a lid loop involved in catalysis in alginate lyase A1-III. (PMID:22948922)
